Organism: Homo sapiens
Source: HTRIdb
Content: experimentally verified transcription factor binding to human genes, grouped by technique and paper

Electrophoretic Mobility Shift Assay, PMID 10811295 (1):
- MC2R (melanocortin 2 receptor)

Electrophoretic Mobility Shift Assay, PMID 7768959 (1):
- CYP19A1 (cytochrome P450 family 19 subfamily A member 1)

Transcription factor: NR5A1 (nuclear receptor subfamily 5 group A member 1)
